Pathway: selenocysteinyl-tRNA(Sec) biosynthesis
Organism: Methanococcus maripaludis (strain DSM 14266 / JCM 13030 / NBRC 101832 / S2 / LL)

Class: Aminoacyl-tRNA biosynthesis

Sub-pathway: L-seryl-tRNA(Sec) from L-serine and tRNA(Sec)
Step 1 of 1: Type-2 serine--tRNA ligase, gene serS (MMP0879), UniProt O30520, EC 6.1.1.11
  tRNA(Ser) + L-serine + ATP = L-seryl-tRNA(Ser) + AMP + diphosphate + H(+) [RHEA:12292]
  tRNA(Sec) + L-serine + ATP = L-seryl-tRNA(Sec) + AMP + diphosphate + H(+) [RHEA:42580]
  Cofactors: Zn(2+)
  Location: Cytoplasm

Sub-pathway: selenocysteinyl-tRNA(Sec) from L-seryl-tRNA(Sec) (archaeal/eukaryal route)
Step 1 of 2: L-seryl-tRNA(Sec) kinase, gene pstK (MMP1490), UniProt Q6LX62, EC 2.7.1.164
  L-seryl-tRNA(Sec) + ATP = O-phospho-L-seryl-tRNA(Sec) + ADP [RHEA:25037]
Step 2 of 2: O-phosphoseryl-tRNA(Sec) selenium transferase, gene spcS (MMP0595), UniProt Q6LZM9, EC 2.9.1.2
  O-phospho-L-seryl-tRNA(Sec) + selenophosphate + H2O = L-selenocysteinyl-tRNA(Sec) + 2 phosphate [RHEA:25041] PMID:17142313
  Cofactors: pyridoxal 5'-phosphate
  Function: Converts O-phosphoseryl-tRNA(Sec) to selenocysteinyl-tRNA(Sec) required for selenoprotein biosynthesis.
  Evidence for the pathway: experimental (PMID:17142313)
